Herniarin (cpd06163) in ModelSEED biochemistry

formula C10H8O3, charge 0, mass 176.0; SMILES COc1ccc2ccc(=O)oc2c1; InChIKey LIIALPBMIOVAHH-UHFFFAOYSA-N

Synonyms: 7-Methoxycoumarin; 7-methoxycoumarin; ayapanin; herniarine; methylumbelliferone

KEGG C09268

Formed in:
- Umbelliferone <=> Herniarin + Demethylated-methyl-acceptors (rxn28465)
Consumed in:
- Herniarin => Isoscopoletin (rxn28466)